angiotensin-converting enzyme 2
KEGG ortholog K09708
Symbol: ACE2, ACEH
EC: 3.4.17.23

Pathways
  Virion - Coronavirus (map03262)
  Renin-angiotensin system (map04614)
  Protein digestion and absorption (map04974)
  Coronavirus disease - COVID-19 (map05171)

Functional classification
  KEGG Orthology (KO) > Brite Hierarchies > Protein families: metabolism > Peptidases and inhibitors
  KEGG Orthology (KO) > Brite Hierarchies > Protein families: signaling and cellular processes > Exosome
  Enzymes > 3. Hydrolases > 3.4  Acting on peptide bonds (peptidases) > 3.4.17  Metallocarboxypeptidases > 3.4.17.23  angiotensin-converting enzyme 2
  Peptidases and inhibitors > Metallo peptidases > Family M2
  Exosome > Exosomal proteins > Exosomal proteins of other body fluids (saliva and urine)

Genes in model organisms
  Homo sapiens (human): ACE2
  Mus musculus (house mouse): Ace2
  Rattus norvegicus (rat): Ace2
  Danio rerio (zebrafish): ace2

Cross-references
  GO: 0004180

References
  Donoghue M et al. A novel angiotensin-converting enzyme-related carboxypeptidase (ACE2) converts angiotensin I to angiotensin 1-9. Circ Res 87:E1-9 (2000) doi:10.1161/01.RES.87.5.e1
